MNXR133689: non-reducing end alpha-L-arabinofuranosidase

Reaction: H(+) + 4-nitrophenol + alpha-L-arabinofuranose = p-nitrophenyl-alpha-L-arabinofuranoside + H2O
Mass and charge balanced.
EC numbers: 3.2.1.55 (non-reducing end alpha-L-arabinofuranosidase)

The same reaction in each source database:
- MetaCyc RXN-19769: p-nitrophenyl-alpha-L-arabinofuranoside + H2O => 4-nitrophenol + alpha-L-arabinofuranose + H+
- SABIO-RK 8108: H2O + 4-Nitrophenyl-alpha-L-arabinofuranoside = p-Nitrophenol + alpha-L-Arabinofuranose
- ModelSEED rxn41076: H2O + p-nitrophenyl-alpha-L-arabinofuranoside = PNP + alpha-L-Arabinose
